Biosynthesis of victorin in Bipolaris victoriae FI3

Organism: Bipolaris victoriae FI3 (NCBI taxon 930091)
Biosynthetic class: ribosomal, RiPP
Locus: AMCY02000007.1, positions 1610214-2059509. Evidence linking the locus to the compound: Knock-out studies; Enzymatic assays
Annotation: completeness unknown, quality questionable, entry retired (Missing gene annotations).

Compounds
- victorin

References: PMID 32929037, doi:10.1073/pnas.2010573117